superpathway of guanine and guanosine salvage

Source: MetaCyc pathway diagram

Processes:
1. phosphate + guanosine <=> α-D-ribose-1-phosphate + guanine
   catalysed by: DeoD; guanosine phosphorylase; PpnP; guanosine phosphorylase (inhibited by p-chloromercuribenzoate); XapA; PNP
2. PRPP + guanine <=> GMP + diphosphate
   catalysed by: Gpt (inhibited by thioguanine, GMP); hypoxanthine (guanine) phosphoribosyltransferase; hypoxanthine-guanine phosphoribosyltransferase; YDR399W; adenine-guanine phosphoribosyltransferase; Hpt
3. ATP + guanosine => ADP + H+ + GMP
   catalysed by: Gsk (needs or is activated by CMP, Mg2+, K+, UMP, dTMP, ATP) (inhibited by GDP, Cu2+, ADP, Zn2+, GTP, GMP); inosine kinase / guanosine kinase [mitochondrial intermembrane space] (needs or is activated by K+ [mitochondrial intermembrane space], Mg2+ [mitochondrial intermembrane space]) (inhibited by GTP [mitochondrial intermembrane space], GMP [mitochondrial intermembrane space], inosine [mitochondrial intermembrane space], GDP [mitochondrial intermembrane space])

Identifier: PWY-6579
